Automatic matches of the figure's words to Homo sapiens gene names (unchecked): RPS6, AKT1, AKT2, CDC42, EPS8

Caption: Schematic drawing that illustrates the signaling pathway involving mTORC1/rpS6/Akt1/2 and Cdc42 utilized by NC1 peptide to induce Sertoli cell BTB remodeling in the testis.
Paper: Cdc42 is involved in NC1 peptide–regulated BTB dynamics through actin and microtubule cytoskeletal reorganization. Wenhui Su, et al. FASEB J. 2019 Dec;33(12):14461-14478. PMC6894087, Figure 7
Pathway figure: Schematic drawing that illustrates the signaling pathway involving mTORC1/rpS6/Akt1/2 and Cdc42 utilized by NC1 peptide to induce Sertoli cell BTB remodeling in the testis
